# [histone H3]-lysine9 N-trimethyltransferase EHMT
KEGG ortholog K11420
Symbol: EHMT
EC: 2.1.1.355

## Reactions catalysed
- Protein lysine + S-Adenosyl-L-methionine <=> Protein N6-methyl-L-lysine + S-Adenosyl-L-homocysteine (R03875)
- S-Adenosyl-L-methionine + Protein N6-methyl-L-lysine <=> S-Adenosyl-L-homocysteine + Protein N6,N6-dimethyl-L-lysine (R04866)
- S-Adenosyl-L-methionine + Protein N6,N6-dimethyl-L-lysine <=> S-Adenosyl-L-homocysteine + Protein N6,N6,N6-trimethyl-L-lysine (R04867)

## Pathways
- Lysine degradation (map00310)
- Metabolic pathways (map01100)
- Longevity regulating pathway (map04211)

## Diseases
- Kleefstra syndrome (H00907)

## Functional classification
- KEGG Orthology (KO) > Brite Hierarchies > Protein families: genetic information processing > Chromosome and associated proteins
- Enzymes > 2. Transferases > 2.1  Transferring one-carbon groups > 2.1.1  Methyltransferases > 2.1.1.355  [histone H3]-lysine9 N-trimethyltransferase
- Chromosome and associated proteins > Eukaryotic type > Histone modification proteins > HDAC complexes > REST complex
- Chromosome and associated proteins > Eukaryotic type > Histone modification proteins > HMTs (histone methyltransferases) > HKMTs (histone lysine methyltransferases)

## Genes in model organisms
- Homo sapiens (human): EHMT2, EHMT1
- Mus musculus (house mouse): Ehmt2, Ehmt1
- Drosophila melanogaster (fruit fly): G9a
- Arabidopsis thaliana (thale cress): SUVH6, SUVH2, SUVH5, SUVH9, SUVH4
- Rattus norvegicus (rat): Ehmt2, Ehmt1
- Danio rerio (zebrafish): ehmt1a, ehmt1b, ehmt2
- Oryza sativa japonica (Japanese rice): 4326952, 4343074, 4346352, 4346857

## Cross-references
- GO: 0046974

## References
- Huang J et al. G9a and Glp methylate lysine 373 in the tumor suppressor p53. J Biol Chem 285:9636-41 (2010) doi:10.1074/jbc.M109.062588
